Organism: Escherichia coli str. K-12 substr. MG1655
Source: Abasy Atlas
Method: natural decomposition of the regulatory network into locally independent modules

Genes:
- csqR
- yihS: sulfoquinovose isomerase
- yihT: 6-deoxy-6-sulfofructose-1-phosphate aldolase
- yihU: 3-sulfolactaldehyde reductase
- yihV: 6-deoxy-6-sulfofructose kinase

Regulatory module: Module M38: valine metabolic process
Enriched processes: valine metabolic process (GO:0006573, q = 3.4e-02); organic cyclic compound catabolic process (GO:1901361, q = 1.7e-07)
